iAM_Pb448: Transport, extracellular
Organism: Plasmodium berghei
97 reactions and 21 genes.
The model file names no subsystems; reactions are grouped by the subsystem or pathway that their identifiers have in BiGG, VMH, KEGG or MetaCyc, so a group may be only a fragment of its pathway.

- Acetate [extracellular space] <=> Acetate [cytosol]. Acetate transporter, no gene assigned.
- Adenine [extracellular space] <=> Adenine [cytosol]. Adenine transport via diffusion, encoded by PBANKA_136010.
- Adenosine [extracellular space] <=> Adenosine [cytosol]. Adenosine facilated transport in cytosol, encoded by PBANKA_136010.
- L-Alanine [extracellular space] <=> L-Alanine [cytosol]. Transport of Alanine via Pat4, encoded by PBANKA_060690 or PBANKA_144610 or PBANKA_030670 or PBANKA_111510 or PBANKA_091590 or PBANKA_1128300.
- L-Alanine [extracellular space] + L-Isoleucine [cytosol] <=> L-Alanine [cytosol] + L-Isoleucine [extracellular space]. Amino Acid-Polyamine-Organocation (APC) TCDB:2.A.3.8.1, no gene assigned.
- L-Alanine [extracellular space] + L-Leucine [cytosol] <=> L-Alanine [cytosol] + L-Leucine [extracellular space]. Amino Acid-Polyamine-Organocation (APC) TCDB:2.A.3.8.1, no gene assigned.
- L-Alanine [extracellular space] + L-Methionine [cytosol] <=> L-Alanine [cytosol] + L-Methionine [extracellular space]. Amino Acid-Polyamine-Organocation (APC) TCDB:2.A.3.8.1, no gene assigned.
- L-Alanine [extracellular space] + L-Glutamine [cytosol] <=> L-Alanine [cytosol] + L-Glutamine [extracellular space]. L-alanine/glutamine reversible exchange, encoded by PBANKA_144610 or PBANKA_060690 or PBANKA_111510 or PBANKA_030670 or PBANKA_091590.
- L-Alanine [extracellular space] + Glycine [cytosol] <=> L-Alanine [cytosol] + Glycine [extracellular space]. L-alanine/glycine reversible exchange, encoded by PBANKA_144610 or PBANKA_060690 or PBANKA_111510 or PBANKA_030670 or PBANKA_091590.
- Glycine [extracellular space] <=> Glycine [cytosol]. Glycinetransport viafacilitatediffusion, encoded by PBANKA_060690 or PBANKA_144610 or PBANKA_030670 or PBANKA_111510 or PBANKA_091590 or PBANKA_1128300.
- L-Cysteine [cytosol] + Glycine [extracellular space] <=> L-Cysteine [extracellular space] + Glycine [cytosol]. L-cysteine/glycine exchanger, encoded by PBANKA_144610 or PBANKA_060690 or PBANKA_111510 or PBANKA_030670 or PBANKA_091590.
- L-Cysteine [extracellular space] <=> L-Cysteine [cytosol]. L-cysteine transport via diffusion (extracellular to cytosol), encoded by PBANKA_060690 or PBANKA_144610 or PBANKA_030670 or PBANKA_111510 or PBANKA_091590 or PBANKA_1128300.
- L-Cysteine [extracellular space] + L-Glutamine [cytosol] <=> L-Cysteine [cytosol] + L-Glutamine [extracellular space]. L-cysteine/L-glutamine reversible exchanger, encoded by PBANKA_144610 or PBANKA_060690 or PBANKA_111510 or PBANKA_030670 or PBANKA_091590.
- L-Glutamine [extracellular space] <=> L-Glutamine [cytosol]. L-glutamine transport via diffusion, encoded by PBANKA_060690 or PBANKA_144610 or PBANKA_030670 or PBANKA_111510 or PBANKA_091590 or PBANKA_1128300.
- L-Glutamine [cytosol] + L-Serine [extracellular space] <=> L-Glutamine [extracellular space] + L-Serine [cytosol]. L-Serine/Glutamine reversible exchange, encoded by PBANKA_144610 or PBANKA_060690 or PBANKA_111510 or PBANKA_030670 or PBANKA_091590.
- L-Glutamine [cytosol] + L-Threonine [extracellular space] <=> L-Glutamine [extracellular space] + L-Threonine [cytosol]. L-threonine/glycine reversible exchange, encoded by PBANKA_060690 or PBANKA_144610 or PBANKA_030670 or PBANKA_111510 or PBANKA_091590 or PBANKA_1128300.
- L-Threonine [extracellular space] <=> L-Threonine [cytosol]. Major Facilitator(MFS) TCDB:2.A.1.44.1, encoded by PBANKA_060690 or PBANKA_144610 or PBANKA_030670 or PBANKA_111510 or PBANKA_091590 or PBANKA_1128300.
- Glycine [cytosol] + L-Threonine [extracellular space] <=> Glycine [extracellular space] + L-Threonine [cytosol]. L-threonine/glycine reversible exchange, encoded by PBANKA_060690 or PBANKA_144610 or PBANKA_030670 or PBANKA_111510 or PBANKA_091590 or PBANKA_1128300.
- Glycine [cytosol] + L-Serine [extracellular space] <=> Glycine [extracellular space] + L-Serine [cytosol]. L-Serine/Glycine reversible exchange, encoded by PBANKA_060690 or PBANKA_144610 or PBANKA_030670 or PBANKA_111510 or PBANKA_091590 or PBANKA_1128300.
- L-Serine [extracellular space] <=> L-Serine [cytosol]. Major Facilitator(MFS) TCDB:2.A.1.44.1, encoded by PBANKA_060690 or PBANKA_144610 or PBANKA_030670 or PBANKA_111510 or PBANKA_091590 or PBANKA_1128300.
- Glycine [cytosol] + L-Threonine [extracellular space] => Glycine [extracellular space] + L-Threonine [cytosol]. L-threonine/glycine reversible exchange, encoded by PBANKA_020990 or PBANKA_070620 or PBANKA_136010.
- L-Isoleucine [cytosol] + L-Methionine [extracellular space] <=> L-Isoleucine [extracellular space] + L-Methionine [cytosol]. Amino Acid-Polyamine-Organocation (APC) TCDB:2.A.3.8.1, no gene assigned.
- L-Isoleucine [extracellular space] <=> L-Isoleucine [cytosol]. L-isoleucine transport via diffusion (extracellular to cytosol), encoded by PBANKA_060690 or PBANKA_144610 or PBANKA_030670 or PBANKA_111510 or PBANKA_091590 or PBANKA_1128300.
- L-Isoleucine [extracellular space] + L-Leucine [cytosol] <=> L-Isoleucine [cytosol] + L-Leucine [extracellular space]. Transport of L-Isoleucine by LAT1 in association with 4F2hc, across the apical surface of the memebranes and Amino Acid-Polyamine-Organocation (APC) TCDB:2.A.3.8.1, no gene assigned.
- L-Leucine [cytosol] + L-Methionine [extracellular space] <=> L-Leucine [extracellular space] + L-Methionine [cytosol]. Methionine/Leucine exchange (Met in), no gene assigned.
- L-Leucine [extracellular space] <=> L-Leucine [cytosol]. L-leucine transport via diffusion, encoded by PBANKA_060690 or PBANKA_144610 or PBANKA_030670 or PBANKA_111510 or PBANKA_091590 or PBANKA_1128300.
- L-Methionine [extracellular space] <=> L-Methionine [cytosol]. L-methionine transport via diffusion (extracellular to cytosol), encoded by PBANKA_060690 or PBANKA_144610 or PBANKA_030670 or PBANKA_111510 or PBANKA_091590 or PBANKA_1128300.
- Arachidonic acid [extracellular space] <=> Arachidonic acid [cytosol]. Fatty acid transport via diffusion, no gene assigned.
- H+ [extracellular space] + D-Lactate [extracellular space] <=> H+ [cytosol] + D-Lactate [cytosol]. D lactate transport via proton symport, encoded by PBANKA_030720 or PBANKA_082720.
- Glycerol [cytosol] <=> Glycerol [extracellular space]. Glycerol transport via channel, encoded by PBANKA_091560.
- Guanosine [extracellular space] <=> Guanosine [cytosol]. Guanosine facilated transport in cytosol, encoded by PBANKA_136010.
- Guanine [extracellular space] <=> Guanine [cytosol]. Guanine transport, encoded by PBANKA_136010.
- H2O [extracellular space] <=> H2O [cytosol]. H2O transport via diffusion, encoded by PBANKA_091560.
- Hexadecanoate (n-C16:0) [extracellular space] <=> Hexadecanoate (n-C16:0) [cytosol]. Hexadecanoate  n C160  transport in via uniport, no gene assigned.
- Methylglyoxal [cytosol] <=> Methylglyoxal [extracellular space]. Methylglyoxal transport (cytosol to extracellular), encoded by PBANKA_091560.
- Nicotinate [extracellular space] <=> Nicotinate [cytosol]. Nicotinic acid transport, no gene assigned.
- Nicotinamide [extracellular space] <=> Nicotinamide [cytosol]. Nicotinamide acid uptake, no gene assigned.
- Ammonium [extracellular space] <=> Ammonium [cytosol]. Ammonia reversible transport, encoded by PBANKA_091560.
- O2 [extracellular space] <=> O2 [cytosol]. O2 transport  diffusion, no gene assigned.
- Octadecanoate (n-C18:0) [extracellular space] <=> Octadecanoate (n-C18:0) [cytosol]. Octadecanoate  n C180  transport in via uniport, no gene assigned.
- Octadecenoate (n-C18:1) [extracellular space] <=> Octadecenoate (n-C18:1) [cytosol]. Octadecenoate  n C181  transport in via uniport, no gene assigned.
- H+ [extracellular space] + (R)-Pantothenate [extracellular space] <=> H+ [cytosol] + (R)-Pantothenate [cytosol]. Pantothenate reversible transport via proton symport, encoded by PBANKA_094210.
- L-Proline [extracellular space] <=> L-Proline [cytosol]. Transport of Proline via Pat4, encoded by PBANKA_060690 or PBANKA_144610 or PBANKA_030670 or PBANKA_111510 or PBANKA_091590 or PBANKA_1128300.
- Thymine [extracellular space] <=> Thymine [cytosol]. Thymine reversible transport via facilated diffusion, encoded by PBANKA_136010.
- L-Tryptophan [extracellular space] <=> L-Tryptophan [cytosol]. L-tryptophan transport, encoded by PBANKA_060690 or PBANKA_144610 or PBANKA_030670 or PBANKA_111510 or PBANKA_091590 or PBANKA_1128300.
- Tetradecanoate (n-C14:0) [extracellular space] <=> Tetradecanoate (n-C14:0) [cytosol]. Fatty acid transport, no gene assigned.
- L-Tyrosine [extracellular space] <=> L-Tyrosine [cytosol]. L-tyrosine transport, encoded by PBANKA_060690 or PBANKA_144610 or PBANKA_030670 or PBANKA_111510 or PBANKA_091590 or PBANKA_1128300.
- Uracil [extracellular space] <=> Uracil [cytosol]. Uracil transport via facilated diffusion, encoded by PBANKA_136010.
- Uridine [extracellular space] <=> Uridine [cytosol]. Uridine facilated transport in cytosol, encoded by PBANKA_136010.
- L-Valine [extracellular space] <=> L-Valine [cytosol]. L-valine transport via diffusion (extracellular to cytosol), encoded by PBANKA_060690 or PBANKA_144610 or PBANKA_030670 or PBANKA_111510 or PBANKA_091590 or PBANKA_1128300.
- H+ [extracellular space] + Succinate [extracellular space] <=> H+ [cytosol] + Succinate [cytosol]. Succinate transport via proton symport, no gene assigned.
- H+ [extracellular space] + Putrescine [extracellular space] <=> H+ [cytosol] + Putrescine [cytosol]. Putrescine transport in via proton symport, reversible, no gene assigned.
- H+ [extracellular space] + Spermidine [extracellular space] <=> H+ [cytosol] + Spermidine [cytosol]. Spermidine transport, no gene assigned.
- Ornithine [extracellular space] <=> Ornithine [cytosol]. Ornithine transport via diffusion, no gene assigned.
- L-Asparagine [extracellular space] <=> L-Asparagine [cytosol]. Major Facilitator(MFS) TCDB:2.A.1.44.1, encoded by PBANKA_060690 or PBANKA_144610 or PBANKA_030670 or PBANKA_111510 or PBANKA_091590 or PBANKA_1128300.
- L-Aspartate [cytosol] <=> L-Aspartate [extracellular space]. Diffusion of aspartate into blood, no gene assigned.
- ATP [cytosol] + H2O [cytosol] => ADP [cytosol] + H+ [extracellular space] + Phosphate [cytosol]. ATPase  cytosolic (EC 3.6.1.5, 3.6.3.34, 3.6.3.20, 3.6.3.53, 3.6.3.8, 3.6.3.32, 3.6.4.12, 3.6.3.48, 3.6.3.40, 3.6.3.9, 3.6.3.23, 3.6.3.22, 3.6.3.54, 3.6.3.1, 3.6.1.8, 3.6.3.29, 3.6.3.17, 3.6.3.50, 3.6.3.39, 3.6.3.19, 3.6.3.4, 3.6.3.35, 3.6.3.16, 3.6.4.4, 3.6.3.37, 3.6.4.8, 3.6.3.31, 3.6.3.6, 3.6.4.5, 3.6.3.52, 3.6.3.2, 3.6.3.14, 3.6.3.51, 3.6.3.25, 3.6.3.38, 3.6.3.33, 3.6.3.43, 3.6.4.10, 3.6.4.13, 3.6.3.3, 3.6.3.10, 3.6.3.24, 3.6.3.44, 3.6.3.15, 3.6.3.5, 3.6.1.3, 3.6.1.15, 3.6.4.2, 3.6.4.3, 3.6.3.42, 3.6.3.11, 3.6.3.28, 3.6.3.30, 3.6.4.1, 3.6.4.11, 3.6.3.47, 3.6.4.6, 3.6.3.36, 3.6.3.21, 3.6.3.12, 3.6.3.18, 3.6.3.26, 3.6.3.27, 3.6.3.7, 3.6.4.9, 3.6.4.7, 3.6.3.46, 3.6.3.41, 3.6.3.49), no gene assigned.
- Choline [extracellular space] => Choline [cytosol]. Choline uniport, no gene assigned.
- Chloride [extracellular space] + 2 Bicarbonate [cytosol] => Chloride [cytosol] + 2 Bicarbonate [extracellular space]. Chloride transport via bicarbonate countertransport, encoded by PBANKA_133440.
- CO2 [extracellular space] <=> CO2 [cytosol]. CO2 transporter via diffusion, no gene assigned.
- Cytosine [extracellular space] <=> Cytosine [cytosol]. Cytosine transport via facilated diffusion, encoded by PBANKA_136010.
- Fe2+ [extracellular space] <=> Fe2+ [cytosol]. Iron  II  transport, encoded by PBANKA_010770.
- D-Fructose [extracellular space] => D-Fructose [cytosol]. D-fructose transport in via uniport, encoded by PBANKA_030250.
- D-Glucose [extracellular space] => D-Glucose [cytosol]. Glucose transport  uniport, encoded by PBANKA_030250.
- L-Histidine [extracellular space] <=> L-Histidine [cytosol]. L-histidine transport via diffusion (extracellular to cytosol), encoded by PBANKA_060690 or PBANKA_144610 or PBANKA_030670 or PBANKA_111510 or PBANKA_091590 or PBANKA_1128300.
- Hypoxanthine [extracellular space] <=> Hypoxanthine [cytosol]. Hypoxanthine transport, encoded by PBANKA_136010.
- Inosine [extracellular space] <=> Inosine [cytosol]. Inosine transport (diffusion), encoded by PBANKA_136010.
- H+ [extracellular space] + L-Lactate [extracellular space] <=> H+ [cytosol] + L-Lactate [cytosol]. L lactate reversible transport via proton symport, encoded by PBANKA_082720 or PBANKA_030720.
- Linoleic acid (all cis C18:2) n-6 [extracellular space] <=> Linoleic acid (all cis C18:2) n-6 [cytosol]. Linoleic acid (n-C18:2) transport in via diffusion, no gene assigned.
- L-Lysine [extracellular space] <=> L-Lysine [cytosol]. LYStiDF, encoded by PBANKA_060690 or PBANKA_144610 or PBANKA_030670 or PBANKA_111510 or PBANKA_091590 or PBANKA_1128300.
- D-Mannose [extracellular space] => D-Mannose [cytosol]. Mannose transport (uniport), encoded by PBANKA_030250.
- L-Phenylalanine [extracellular space] <=> L-Phenylalanine [cytosol]. L-phenylalanine transport via diffusion (extracellular to cytosol), encoded by PBANKA_060690 or PBANKA_144610 or PBANKA_030670 or PBANKA_111510 or PBANKA_091590 or PBANKA_1128300.
- 2 H+ [cytosol] + Phosphate [cytosol] <=> 2 H+ [mitochondria] + Phosphate [mitochondria]. Phosphate mitochondrial transport via proton symport, encoded by PBANKA_060110.
- 2 Sodium [extracellular space] + Phosphate [extracellular space] <=> 2 Sodium [cytosol] + Phosphate [cytosol]. Phosphate transport in/out via two Na+ symporter, encoded by PBANKA_135430.
- H+ [extracellular space] + Pyruvate [extracellular space] <=> H+ [cytosol] + Pyruvate [cytosol]. Pyruvate transport in via proton symport, encoded by PBANKA_082720 or PBANKA_030720.
- Riboflavin [extracellular space] <=> Riboflavin [cytosol]. Postulated transport reaction, no gene assigned.
- Thymidine [extracellular space] <=> Thymidine [cytosol]. Thymd transport, encoded by PBANKA_136010.
- S-Adenosyl-L-methionine [extracellular space] + H+ [extracellular space] => S-Adenosyl-L-methionine [cytosol] + H+ [cytosol]. S adenosyl L methionine transport in via proton symport, encoded by PBANKA_144610 or PBANKA_060690 or PBANKA_111510 or PBANKA_030670 or PBANKA_091590.
- ATP [cytosol] + CAMP [cytosol] + H2O [cytosol] => ADP [cytosol] + CAMP [extracellular space] + H+ [cytosol] + Phosphate [cytosol]. CAMP transport (ATP-dependent), encoded by PBANKA_020990 or PBANKA_070620 or PBANKA_136010.
- 3',5'-Cyclic GMP [cytosol] + ATP [cytosol] + H2O [cytosol] => 3',5'-Cyclic GMP [extracellular space] + ADP [cytosol] + H+ [cytosol] + Phosphate [cytosol]. CGMP transport (ATP-dependent), encoded by PBANKA_020990 or PBANKA_070620 or PBANKA_136010.
- H+ [extracellular space] + Phosphate [extracellular space] <=> H+ [cytosol] + Phosphate [cytosol]. Phosphate reversible transport via symport, encoded by PBANKA_135430.
- Deoxyadenosine [extracellular space] <=> Deoxyadenosine [cytosol]. Deoxyadenosine transport via diffusion, encoded by PBANKA_020990 or PBANKA_070620 or PBANKA_136010.
- Deoxyguanosine [extracellular space] <=> Deoxyguanosine [cytosol]. Deoyguanosine transport via diffusion, encoded by PBANKA_020990 or PBANKA_070620 or PBANKA_136010.
- Deoxyinosine [extracellular space] <=> Deoxyinosine [cytosol]. Deoxyinosine transport via diffusion, encoded by PBANKA_020990 or PBANKA_070620 or PBANKA_136010.
- DTTP [extracellular space] <=> DTTP [cytosol]. DTTP reversible uniport, encoded by PBANKA_020990 or PBANKA_070620 or PBANKA_136010.
- D-Sorbitol [extracellular space] <=> D-Sorbitol [cytosol]. D sorbitol transport via passive diffusion, no gene assigned.
- Xanthine [extracellular space] <=> Xanthine [cytosol]. Xanthine reversible transport, encoded by PBANKA_020990 or PBANKA_070620 or PBANKA_136010.
- 4-Pyridoxate [cytosol] + ATP [cytosol] + H2O [cytosol] <=> 4-Pyridoxate [extracellular space] + ADP [cytosol] + H+ [cytosol] + Phosphate [cytosol]. 4-Pyridoxal secretion, no gene assigned.
- ATP [cytosol] + Chsterol c [cytosol] + H2O [cytosol] => ADP [cytosol] + Chsterol c [extracellular space] + H+ [cytosol] + Phosphate [cytosol]. Cholesterol efflux (ATP depedent), no gene assigned.
- Propionate (n-C3:0) [extracellular space] => Propionate (n-C3:0) [cytosol]. Propionate transport, diffusion, no gene assigned.
- 5-Formyltetrahydrofolate [extracellular space] + H+ [extracellular space] <=> 5-Formyltetrahydrofolate [cytosol] + H+ [cytosol]. 5-Formyltetrahydrofolate uptake carrier, plasma membrane, encoded by PBANKA_070210 or PBANKA_093150.
- L-Arginine [extracellular space] <=> L-Arginine [cytosol]. ARGtiDF, encoded by PBANKA_060690 or PBANKA_144610 or PBANKA_030670 or PBANKA_111510 or PBANKA_091590 or PBANKA_1128300.
- L-Arginine [cytosol] + L-Lysine [extracellular space] => L-Arginine [extracellular space] + L-Lysine [cytosol]. Arginine/Lysine exchanger (Arg in), encoded by PBANKA_144610 or PBANKA_060690 or PBANKA_111510 or PBANKA_030670 or PBANKA_091590.
- ATP [cytosol] + Oxidized glutathione [cytosol] + H2O [cytosol] => ADP [cytosol] + Oxidized glutathione [extracellular space] + H+ [cytosol] + Phosphate [cytosol]. Oxidized glutathione irreversible active transport (rbc), encoded by PBANKA_144380.
- Oxidized glutathione [extracellular space] <=> Oxidized glutathione [cytosol]. Oxidized glutathione irreversible uniport, encoded by PBANKA_144380.
- ATP [cytosol] + Reduced glutathione [cytosol] + H2O [cytosol] => ADP [cytosol] + Reduced glutathione [extracellular space] + H+ [cytosol] + Phosphate [cytosol]. ATP-binding Cassette (ABC) TCDB:3.A.1.208.15, encoded by PBANKA_144380.
- Reduced glutathione [extracellular space] <=> Reduced glutathione [cytosol]. Glutathione transport, encoded by PBANKA_144380.

Genes: PBANKA_136010, PBANKA_060690, PBANKA_144610, PBANKA_030670, PBANKA_111510, PBANKA_091590, PBANKA_1128300, PBANKA_030720, PBANKA_082720, PBANKA_091560, PBANKA_144380, PBANKA_094210, PBANKA_133440, PBANKA_010770, PBANKA_030250, PBANKA_060110, PBANKA_135430, PBANKA_020990, PBANKA_070620, PBANKA_070210, PBANKA_093150